Automatic matches of the figure's words to Homo sapiens gene names (unchecked): HAMP, HEPH, TERC

Caption: Iron handling in the brain. Iron entry into the brain is strictly regulated at the blood–brain barrier (BBB) by the polarized endothelial cells (ECs), which is supported by astrocytes. Iron enters ECs through the classical transferrin/transferrin receptor (TF/TFRC) endocytic pathway and is released by divalent metal transporter 1/solute carrier family 11 member 2 (DMT1/SLC11A2) in the cytosol after its reduction by six-transmembrane epithelial antigen of prostate 3 (STEAP3) within endosomes. The apo-TF/TFRC complex is then recycled to the cell surface and dissociated; TFRC remains in the membrane for further cycles of iron uptake, while TF is recycled in the circulation. Alternative routes for iron entry in ECs are the transcytosis of holo-TF from the luminal to the abluminal side of ECs or the uptake of ferritin by TFRC or T-cell immunoglobulin mucin domain 1 protein (Tim-1). Ferritin and TF may be released at the abluminal side of ECs through extracellular vesicles (EVs). In ECs, iron may be stored within the ferritin cage or released at the abluminal side through ferroportin1/solute carrier family 40 member 1 (FPN1/SLC40A1), which is coupled with ferroxidase proteins like ceruloplasmin (CP) and hephaestin (HEPH). Astrocytes and choroid plexus express and release hepcidin (HAMP), in this way controlling iron entry in the brain through its interaction with FPN1/SLC40A1. The control of iron entry is also performed by apo- and holo-TF levels in the extracellular space through the regulation of FPN1/SLC40A1 stability and HEPH activity. Astrocytes, in direct contact with ECs, uptake iron through DMT1/SLC11A2 and then redistribute the metal in the extracellular space through FPN1/SLC40A1 coupled with CP. Iron moves in the brain extracellular space bound to citrate or ATP (released by astrocytes) or to TF (mainly secreted by oligodendrocytes and the choroid plexus). Mature oligodendrocytes acquire iron through ferritin uptake by Tim-1, store iron in ferritin and release iron through FPN1/SLC40A1. Microglial cells acquire iron through TF/TFRC endocytosis and through DMT1/SLC11A2, store the metal in the ferritin shell and release iron through FPN1/SLC40A1 and secreting ferritin. Like for microglia, iron uptake is obtained through TF/TFRC endocytosis and through DMT1/SLC11A2 in neurons, which store small amounts of iron in ferritin and release excess iron through FPN1/SLC40A1
Paper: The Underestimated Role of Iron in Frontotemporal Dementia: A Narrative Review. Sara Ferretti, et al. Int J Mol Sci. 2024 Dec;25(23). PMC11640923, F4
Pathway figure: Iron handling in the brain
